OPC8-CoA (cpd15043) in ModelSEED biochemistry

formula C39H60N7O18P3S, charge -4, mass 1040.0; SMILES CC/C=C\C[C@@H]1C(=O)CC[C@@H]1CCCCCCCC(=O)SCCNC(=O)CCNC(=O)[C@H](O)C(C)(C)COP(=O)([O-])OP(=O)([O-])OC[C@H]1O[C@@H](n2cnc3c(N)ncnc32)[C@H](O)[C@@H]1OP(=O)([O-])[O-]; InChIKey JZIQDJLBFKTBAK-LLHOYASASA-J

Synonyms: 3-oxo-2-(cis-2'-pentenyl)-cyclopentane-1-octanoyl-CoA; 8-[(1R,2R)-3-oxo-2-{(Z)-pent-2-enyl}cyclopentyl]octanoyl-CoA; OPC-8:0-CoA; oxopentenyl-cyclopentane-octanoyl-CoA

KEGG C16327; MetaCyc CPD-11517

Formed in:
- ATP + CoA + OPC-8:0 <=> PPi + AMP + OPC8-CoA (rxn07677, EC 6.2.1.-)
- FADH2 + trans-2-Enoyl-OPC8-CoA => FAD + OPC8-CoA (rxn07678, EC 1.3.3.6)
- FADH2 + OPC8-trans-2-enoyl-CoA => FAD + OPC8-CoA (rxn32032, EC 1.3.3.6)
Consumed in:
- O2 + OPC8-CoA => H2O2 + OPC8-trans-2-enoyl-CoA (rxn21058, EC 1.3.3.6)